The Nrf2 signaling pathway in environmental pollutant-related ovarian aging
Role of the Nrf2 Signaling Pathway in Ovarian Aging: Potential Mechanism and Protective Strategies. Xiaofan Gao, et al. Int J Mol Sci. 2023 Sep;24(17). PMC10488162, F4

The role of the Nrf2 signaling pathway in environmental pollutant-related ovarian aging. When short-term exposed to environmental pollutants, the Nrf2-Keap1 pathway is activated to defend against oxidative damage in the early stage of oxidative stress, but when long-term exposure occurs, the antioxidant system cannot eliminate the excess reactive oxygen species in the cell, and it will in turn reduce the activity of antioxidant enzymes, inhibit the Nrf2/Keap1 pathway, and exacerbate ovarian toxicity. Heavy metals may directly reduce antioxidant enzyme activity to damage cells. Some of the material in the image was sourced from BioRender.com, accessed on 24 July 2023. The red line represents inhibition and the black line represents promotion. superoxide dismutase1: SOD1; catalase: CAT; heme oxygenase 1: HO-1; NADP (H) quinone dehydrogenase 1: NQO1; malondialdehyde: MDA

Possible Homo sapiens genes, matched automatically to the figure's text: CAT, NQO1, MAF, KEAP1
